Type: protein
Organism: Homo sapiens

Curated causal relations that act on it:
- NOTCH (protein family: NOTCH1, NOTCH2, NOTCH4, NOTCH3) up-regulates [this protein] by binding.
  Evidence (PMID 12386158; Homo sapiens): Other than a role in t-cell development, the hox genes may be involved in alternative notchregulated processes in hematopoietic stem cells. Notch signaling is clearly important for self-renewal of hematopoietic progenitors (reviewed by radkte et al. 57). Interestingly, hoxa5, a9 and a10 were found to be part of the stem cell profile'
- NOTCH4 (Neurogenic locus notch homolog protein 4) up-regulates [this protein] by binding.
  Evidence (PMID 12386158; Homo sapiens): We show here identification of two new members of human mam family (human mastermind-2 (hmam-2) and human mastermind-3 (hmam-3)), which retain characteristics similar to human mastermind-1 (hmam-1) and drosophila mastermind. Both hmam-2 and hmam-3 stabilize and participate in the dna-binding complex rbp-j/cbf-1 protein and the notch intracellular domains that serve as intermediates of the signaling. Both hmam-2 and hmam-3 enhanced the activation of transcription from a target promoter by notch signaling. However, we also show evidence that the activation of the target promoter by notch3 and notch4 is more efficiently potentiated by hmam-2 than by hmam-1 or -3.
- RBPJ (Recombining binding protein suppressor of hairless) up-regulates [this protein] by binding.
  Evidence (PMID 21873209; Homo sapiens): When bound to the active intracellular domain of notch (nicd), rbpj recruits a coactivator complex, including a mastermind homologue (maml1-3 in mammals), and drives a complex transcriptional program with pervasive phenotypic effects

Regulated entity: MAML2
Identifier: Q8IZL2
Protein name: Mastermind-like protein 2